arecaidine
Homo sapiens, Comparative Toxicogenomics Database, MeSH C015688

Arecaidine results in increased expression of mRNA:
- TIMP1 (PMID 16311067)

Arecaidine results in increased expression of protein:
- TIMP1 (PMID 16311067)
